Organism: Novosphingobium aromaticivorans DSM 12444
Source: RegPrecise 3
Regulator type: Transcription factor
Regulation mode: repressor (activator)
Size: 3 genes in 1 operons
Method: comparative genomics reconstruction; positions are relative to the first gene's start codon

Regulated operons:
- modA-modB-modC. Site: ACTGTATACTTCGGAACATAGC at -53 (score 5.1). Genes: modA (Saro_0212): Molybdate ABC transporter, substrate-binding protein; modB (Saro_0213): Molybdate ABC transporter, permease protein; modC (Saro_0214): Molybdate ABC transporter, ATP-binding protein.

Regulon: ModE2 regulon
Biological process: Molybdenum homeostasis
Effector: Molybdate
Regulator family: ModE
Regulator locus tag: Saro_2514
Regulog: ModE2 - Sphingomonadales
